Compound: Gartanin
KEGG compound C10063
Also called: 1,3,5,8-Tetrahydroxy-2,4-diprenylxanthone

Properties
- Formula: C23H24O6
- Exact mass: 396.1573
- Mol weight: 396.43

Classification
- Lipids > PK  Polyketides > PK13 Aromatic polyketides > PK1306 Dibenzofurans, griseofulvins, dibenzopyrans and xanthones
- Phytochemical compounds > Polyketides > Pyrones > Xanthenes

Cross-references
- CAS: 33390-42-0
- PubChem: 12249
- KNApSAcK: C00002951
- NIKKAJI: J167.474I
